Reduction, Vitellogenin synthesis in liver
Key event 285, AOP-Wiki

Level of organisation: Tissue
Organ: liver
Component: process gene expression (GO:0010467), object vitellogenins (D014819), action decreased
Component: process protein secretion (GO:0009306), object vitellogenins (D014819), action decreased
Upstream events: Reduction, Plasma 17beta-estradiol concentrations; Agonism, Androgen receptor; Antagonism, Estrogen receptor; Reduction, 17beta-estradiol synthesis by ovarian granulosa cells
Downstream events: Reduction, Plasma vitellogenin concentrations
Taxa (evidence): Pimephales promelas (high), Fundulus heteroclitus (high), Oryzias latipes (high), Danio rerio (high), Actinopteri (low), Cladistia (moderate), Amphibia (low), Chondrichthyes (low), Coelacanthiformes (moderate), Testudinata (moderate), Aves (moderate), Dipnomorpha (moderate), Crocodylia (moderate), Mammalia (low), Lepidosauria (low), Hyperoartia (moderate), Myxini (moderate), Anthozoa (low), Chromadorea (low), Oviparous Actinopteri (moderate), Oviparous Amphibia (moderate), Oviparous Chondrichthyes (moderate), Oviparous Lepidosauria (moderate), Ornithorhynchus anatinus (moderate), Tachyglossus aculeatus (moderate)
Life stages: Adult, reproductively mature (high)
Sex: Unspecific, Female (high)

Part of:
- Androgen receptor agonism leading to reproductive dysfunction (in repeat-spawning fish) (AOP 23, as key event)
- Aromatase inhibition leading to reproductive dysfunction (AOP 25, as key event)
- Estrogen receptor antagonism leading to reproductive dysfunction (AOP 30, as key event)
- Prolyl hydroxylase inhibition leading to reproductive dysfunction via increased HIF1 heterodimer formation (AOP 122, as key event)
- Unknown MIE leading to reproductive dysfunction via increased HIF-1alpha transcription (AOP 123, as key event)
- Embryonic Activation of the AHR leading to Reproductive failure, via epigenetic down-regulation of GnRHR (AOP 310, as key event)
- Oxidative Stress in the Fish Ovary Leads to Reproductive Impairment via Reduced Vitellogenin Production (AOP 540, as key event)

How it works:
Vitellogenin is an egg yolk precursor protein synthesized by hepatocytes of oviparous vertebrates. In vertebrates, transcription of vitellogenin genes is predominantly regulated by estrogens via their action on nuclear estrogen receptors. During vitellogenic periods of the reproductive cycle, when circulating estrogen concentrations are high, vitellogenin transcription and synthesis are typically orders of magnitude greater than during non-reproductive conditions.

How it is measured or detected:
Relative abundance of vitellogenin transcripts or protein can be readily measured in liver tissue (e.g., (Biales et al. 2007)) or whole body (H Holbech et al. 2001) from organisms exposed in vivo, or in liver slices (e.g., (Schmieder et al. 2000) or hepatocytes (e.g., (Navas and Segner 2006) exposed in vitro, using real-time quantitative polymerase chain reaction (PCR; transcripts) or enzyme linked immunosorbent assay (ELISA; protein).

Taxonomic applicability:
Oviparous vertebrates. Although vitellogenin is conserved among oviparous vertebrates and many invertebrates, liver is not a relevant tissue for the production of vitellogenin in invertebrates (Wahli 1988).
Sequence Alignment to Predict Across Species Susceptibility (SeqAPASS, Version 9, 06/12/2025) was utilized to generate “low” confidence lines of evidence for the following taxa using NP_001038362.3 accession: Actinopteri (304 species), Amphibia (27 species), Aves (429 species), Chondrichthyes (16 species), Cladistia (2 species), Coelacanthiformes (2 species), Crocodylia (4 species), Dipnomorpha (1 species), Hyperoartia (5 species), Lepidosauria (27 species), Mammalia (228 species), Myxini (1 species), and Testudinata (18 species). The full list of species in each taxa can be found here.
A decision tree was applied to this KE, evaluating the question of “is there evidence that vitellogenin is conserved in the species, in the liver?”. As captured in the text above, this KE is plausibly applicable to oviparous vertebrates, as well as ovoviviparous vertebrates, as they utilize vitellogenin as a yolk protein precursor and synthesize vitellogenin in the liver (Wahli, 1988; Biscotti et al., 2018). SeqAPASS analyses provided evidence that vitellogenin was conserved across 15 taxa, 13 of which were vertebrate taxa. Thus, the biologically plausible tDOA includes the oviparous and ovoviviparous species within those 13 vertebrate taxa, and the weight of evidence call was adjusted to “moderate” in the table above for those species/taxa: Actinopteri (285 species), Amphibia (26 species), Aves (429 species), Chondrichthyes (15 species), Cladistia (2 species), Coelacanthiformes (2 species), Crocodylia (4 species), Dipnomorpha (1 species), Hyperoartia (5 species), Lepidosauria (25 species), Myxini (1 species), Testudinata (18 species), and the only oviparous mammals, the platypus (Ornithorhynchus anatinus) and echidna (Tachyglossus aculeatus). Individual species distinctions between oviparous and ovoviviparous can be found here. SeqAPASS data was added and weight of evidence calls were updated on 05/27/2026 by Marissa Brickley and Ryan Staub.

References:
- Biales AD, Bencic DC, Lazorchak JL, Lattier DL. 2007. A quantitative real-time polymerase chain reaction method for the analysis of vitellogenin transcripts in model and nonmodel fish species. Environ Toxicol Chem 26(12): 2679-2686.
- Biscotti, M. A., Barucca, M., Carducci, F., & Canapa, A. (2018). New Perspectives on the Evolutionary History of Vitellogenin Gene Family in Vertebrates. Genome Biology and Evolution, 10(10), 2709–2715. https://doi.org/10.1093/gbe/evy206
- Navas JM, Segner H. 2006. Vitellogenin synthesis in primary cultures of fish liver cells as endpoint for in vitro screening of the (anti)estrogenic activity of chemical substances. Aquat Toxicol 80(1): 1-22.
- Schmieder P, Tapper M, Linnum A, Denny J, Kolanczyk R, Johnson R. 2000. Optimization of a precision-cut trout liver tissue slice assay as a screen for vitellogenin induction: comparison of slice incubation techniques. Aquat Toxicol 49(4): 251-268.
- Wahli W. 1988. Evolution and expression of vitellogenin genes. Trends in Genetics. 4:227-232.
-
H Holbech, L Andersen, G I Petersen, B Korsgaard, K L Pedersen, P Bjerregaard, Development of an ELISA for vitellogenin in whole body homogenate of zebrafish (Danio rerio), Comp Biochem Physiol C Toxicol Pharmacol. 2001, 130(1):119-31